EC 3.4.22.63: caspase-10 (BRENDA) (part 2 of 2)
Reaction: strict requirement for Asp at position P1 and has a preferred cleavage sequence of Leu-Gln-Thr-Asp-/-Gly

Expression:
- up-regulated (expression is upregulated under pathogenic stress, elicited by Streptococcus iniae and polyinosinic:polycytidylic acid in blood, liver, and spleen tissues); Sebastes schlegelii [Elvitigala 2015]
- up-regulated (the CsCasp10 gene expression in Channa striata is upregulated in gills by fungus Aphanomyces invadans and bacteria Aeromonas hydrophila induction); Channa striata [Arockiaraj 2013]

Localisation:
- the enzyme's amino acid sequence does not have either signal peptide region or transmembrane region; Channa striata [Arockiaraj 2013]
- perinuclear space (caspase-10/c is insoluble and localizes to filamentous perinuclear structures); Homo sapiens [Ng P.W.; Porter A.G.; Janicke R.U. 1999]
- soluble (caspase-10/a and caspase-10/d are soluble proteins); Homo sapiens [Ng P.W.; Porter A.G.; Janicke R.U. 1999]

Source tissue:
- the expression levels of caspase-10-related mRNAs are generally higher in fetal than in adult tissues; Homo sapiens [Ng P.W.; Porter A.G.; Janicke R.U. 1999]
- ubiquitously transcribed in the tissues examined. Abundant transcription in blood, and, in descending order, in gill, spleen, and intestine tissues, compared to the least abundant transcript level in muscle tissue; Sebastes schlegelii [Elvitigala 2015]
- A-2780 cell; Homo sapiens [Mohr 2018]
- A-431 cell; Homo sapiens [Chen 2009]
- acute lymphoblastic leukemia cell (overexpression); Homo sapiens [Cisterne 2014]
- adrenal gland (high expression level); Homo sapiens [Muehlethaler-Mottet 2011]
- B-lymphoma cell; Homo sapiens [Muehlethaler-Mottet 2011]
- BJAB cell; Homo sapiens [Muehlethaler-Mottet 2011]
- blood (markedly expressed in blood tissues under physiological conditions); Sebastes schlegelii [Elvitigala 2015]
- breast cancer cell; Homo sapiens [Oh 2010]
- colonic cancer cell; Homo sapiens [Oh 2010]
- embryo; Xenopus laevis [Kominami 2006]
- gill (high exxpression level); Channa striata [Arockiaraj 2013]
- gill (strong expression); Paralichthys olivaceus [Kurobe 2007]
- HCT-116 cell; Homo sapiens [Meng 2010, Mohr 2018]
- head and neck squamous cancer cell (nine different cell lines, caspase-10 fragments are specifically detected in Smac mimetic-sensitive HSC3 cells); Homo sapiens [Raulf 2014]
- heart (weak expression); Paralichthys olivaceus [Kurobe 2007]
- HEK-293T cell; Homo sapiens [Chen 2009]
- hepatoma cell; Homo sapiens [Oh 2010]
- HL-60 cell; Homo sapiens [Guo 2016]
- HT-29 cell; Homo sapiens [Mohr 2018]
- intestine (low exxpression level); Channa striata [Arockiaraj 2013]
- intestine (weak expression); Paralichthys olivaceus [Kurobe 2007]
- JURKAT cell; Homo sapiens [Fernandes-Alnemri 1996, Milhas 2005, Lisa-Santamaria 2009, Conrad 2010, Chen 2009, Krug 2012, Guo 2016]
- JURKAT cell (low expression level); Homo sapiens [Muehlethaler-Mottet 2011]
- kidney; Channa striata [Arockiaraj 2013]
- kidney (fetal, activity is undetectable in the adult); Homo sapiens [Ng P.W.; Porter A.G.; Janicke R.U. 1999]
- kidney (strong expression in posterior kidney, weak expression in head kidney); Paralichthys olivaceus [Kurobe 2007]
- leukemia cell; Homo sapiens [Filomenko 2006, Kim 2009]
- leukocyte (peripheral blood leukocyte. Strong expression); Paralichthys olivaceus [Kurobe 2007]
- LK-63 cell; Homo sapiens [Cisterne 2014]
- lung (fetal, activity is undetectable in the adult); Homo sapiens [Ng P.W.; Porter A.G.; Janicke R.U. 1999]
- lung cancer cell; Homo sapiens [Oh 2010]
- lymphocyte; Homo sapiens [van Raam 2012]
- lymphocyte (from peripheral blood, high expression level); Homo sapiens [Muehlethaler-Mottet 2011]
- MRK-nu-1 cell (breast cancer cell line); Homo sapiens [Nohara 2007]
- multiple myeloma cell; Homo sapiens [Kim 2009]
- NALM-6 cell; Homo sapiens [Cisterne 2014]
- neuroblastoma cell (low expression level); Homo sapiens [Muehlethaler-Mottet 2011]
- neutrophil (polymorphonuclear); Homo sapiens [Goepel 2004]
- pericyte (retinal); Bos taurus [Lecomte 2004]
- rectal cancer cell; Homo sapiens [Xu 2008]
- rectal cell line; Homo sapiens [Xu 2008]
- REH cell; Homo sapiens [Cisterne 2014]
- retina; Bos taurus [Lecomte 2004]
- SH-EP cell (neuroblastoma cells); Homo sapiens [Muehlethaler-Mottet 2011]
- SK-ChA-1 cell; Homo sapiens [Pawar 2009]
- SK-N-AS cell (neuroblastoma cells); Homo sapiens [Muehlethaler-Mottet 2011]
- skeletal muscle (fetal, activity is undetectable in the adult); Homo sapiens [Ng P.W.; Porter A.G.; Janicke R.U. 1999]
- skin (weak expression); Paralichthys olivaceus [Kurobe 2007]
- spleen; Homo sapiens, Channa striata [Ng P.W.; Porter A.G.; Janicke R.U. 1999, Arockiaraj 2013]
- spleen (strong expression); Paralichthys olivaceus [Kurobe 2007]
- stomach (weak expression); Paralichthys olivaceus [Kurobe 2007]
- SW-480 cell (low expression level); Homo sapiens [Muehlethaler-Mottet 2011]
- T-cell leukemia cell; Homo sapiens [Conrad 2010]
- T-lymphocyte; Homo sapiens [Lopez 2011, Krug 2012]
- thymus; Homo sapiens [Ng P.W.; Porter A.G.; Janicke R.U. 1999]
- U-937 cell; Homo sapiens [Filomenko 2006]

Post-translational modification:
- proteolytic modification (Mch4 is derived from a single chain proenzym, granzyme B cleaves proMch4 at a IXXD-A processing sequence to produce mature Mch4); Homo sapiens [Fernandes-Alnemri 1996]
- proteolytic modification (autoprocessing, the wild-type 55000 Da GST fusion protein is cleaved to the 43000 Da active form); Homo sapiens [Wang J.; Zheng L.; Lobito A.; Chan F.K.; Dale J.; Sneller M.; Yao X.; Puck J.M.; Straus S.E.; Lenardo M.J. 1999]
- proteolytic modification (caspase-10 is activated at the DISC, downstream of death-receptor signaling. Caspases-8 and -10 are recruited to the DISC as intact monomers and recruitment of the caspases to the DISC subsequently leads to their dimerization and activation through induced proximity, mechanism, overview); Homo sapiens [van Raam 2012]
- proteolytic modification (caspase-10/c and caspase-10/d are splice isoforms. Caspase-10/c is a truncated protein that is essentially a prodomain-only form of the caspase. Caspase-10/d is a hybrid of caspase-10/a (Mch4) and caspase-10/b (FLICE2), as it is identical to FLICE2 except for the small p12 catalytic subunit, which is identical to Mch4); Homo sapiens [Ng P.W.; Porter A.G.; Janicke R.U. 1999]
- proteolytic modification (proMch4 can autoprocess after Asp-219 and Asp-372 to generate the two subunits of the mature enzyme : P17, the large subunit and p12, the small subunit); Homo sapiens [Srinivasula 1996]
- proteolytic modification (procaspase-10 is activated to caspase-10, mechanism of activation and the role of the inter-subunit cleavage, overview. Caspase-10 follows the proximity-induced dimerization model for apical caspases); Homo sapiens [Wachmann 2010]
- proteolytic modification (procaspase-10 is activated to caspase-10. Activation of caspase-10 is induced in apoptosis); Homo sapiens [Meng 2010]
- proteolytic modification (the enzyme is activated by proteoltic cleavage); Homo sapiens [Cisterne 2014]

Variants:
- caspase-10 isoforms are transiently downregulated using siRNAs targeting all caspase-10 isoforms, or siRNAs specific for individual caspase-10 isoforms. Downregulation of individual or all caspase-10 isoforms in SH-EP cells does not affect TRAIL sensitivity; Homo sapiens [Muehlethaler-Mottet 2011]
- construction of a truncated mutant lacking the first 202 residues, and of the truncation mutant with a substitution D297A in the catalytic site, cloning into a vector with chimeric protein with an N-terminal His-tag followed by the Fv-domain. Chemically inducible dimerization fusions activate the wild-type but not the cleavage site mutant caspase-10; Homo sapiens [Wachmann 2010]
- somatic mutation of caspase-10 is rare in colon, breast, lung, and hepatocellular carcinomas, caspase-10 mutation may contribute to the pathogenesis of some colon carcinomas; Homo sapiens [Oh 2010]
- C401G (active site, essential for CASP10-induced cell death); Homo sapiens [Lisa-Santamaria 2009]
- D219A (involved in proteolytic activation, essential for CASP10-induced cell death); Homo sapiens [Lisa-Santamaria 2009]
- D297A (site-directed mutagenesis, the single mutation D297A completely abrogates autocleavage between the subunits, the purified mutant is a single chain of 35 kDa. The cleavage site mutant has restricted specificity and highly reduced activity on protein substrates, overview); Homo sapiens [Wachmann 2010]
- D416A (involved in proteolytic activation, essential for CASP10-induced cell death); Homo sapiens [Lisa-Santamaria 2009]
- I406L (impairs apoptosis when transfected alone and dominantly inhibits apoptosis mediated by wild-type caspase-10 in a co-transfection assay); Homo sapiens [Zhu 2006]
- L285F (impairs apoptosis when transfected alone and dominantly inhibits apoptosis mediated by wild-type caspase-10 in a co-transfection assay); Homo sapiens [Zhu 2006]
- L285P (the mutation may contribute to the pathogenesis of factions of T-acute lymphoblastic leukemia and multiple myeloma); Homo sapiens [Kim 2009]
- R21C (the mutation may contribute to the pathogenesis of factions of T-acute lymphoblastic leukemia and multiple myeloma); Homo sapiens [Kim 2009]
- V410I (no dominant negative effect in co-transfection assay into H9 lymphocytic cell line. Protection from severe disease by caspase-10 V410I in 63 families with autoimmune lymphoproliferative syndrome Ia due to dominant Fas mutation); Homo sapiens [Zhu 2006]
- V410I (the mutation in caspase-10, that is associated with autoimmune lymphoproliferative syndrome, ALPS, is a common polymorphism in the healthy Danish population); Homo sapiens [van Raam 2012]
- Y446C (no dominant negative effect in co-transfection assay into H9 lymphocytic cell line); Homo sapiens [Zhu 2006]

Subunits:
- homology modelling of caspase-10, structural modeling based on the structure of procaspase-8, PDB ID 2K7Z; Homo sapiens [Wachmann 2010]
- proMch4 can autoprocess after Asp-219 and Asp-372 to generate the two subunits of the mature enzyme: P17, the large subunit and p12, the small subunit; Homo sapiens [Srinivasula 1996]
- the enzyme contains two death effector domains (DED) in the N-terminal at 2-77 and 87-154 and it contains caspase family p20 domain (large subunit) and caspase family p10 domain (small subunit) in the C-terminal at 299-425 and 449-536 respectively; Channa striata [Arockiaraj 2013]
- x * 40000, caspase-10/c, SDS-PAGE; Homo sapiens [Ng P.W.; Porter A.G.; Janicke R.U. 1999]
- x * 58900 Da, calculated, not proteolytically activated; Homo sapiens [Lisa-Santamaria 2009]
- x * 61700, calculated from sequence; Sebastes schlegelii [Elvitigala 2015]
- dimer (caspase-10 follows the proximity-induced dimerization model for apical caspases. Chemically inducible dimerization fusions activate the wild-type but not the cleavage site mutant caspase-10); Homo sapiens [Wachmann 2010]
- dimer (caspases can only be active as dimers, since neither the active site dyad nor the substrate pocket can be formed in the monomeric form); Homo sapiens [van Raam 2012]
- monomer (1 * 61000, about, sequence calculation, mature enzyme, 1 * 103500, recombinant maltose-binding protein-fusion enzyme, SDS-PAGE); Channa striata [Arockiaraj 2013]

Molecular weight:
- 103500 Da (1 * 61000, about, sequence calculation, mature enzyme, 1 * 103500, recombinant maltose-binding protein-fusion enzyme, SDS-PAGE); Channa striata [Arockiaraj 2013]
- 40000 Da (x * 40000, caspase-10/c, SDS-PAGE); Homo sapiens [Ng P.W.; Porter A.G.; Janicke R.U. 1999]
- 58900 Da (x * 58900 Da, calculated, not proteolytically activated); Homo sapiens [Lisa-Santamaria 2009]
- 61000 Da (recombinant enzyme cleaved from maltose-binding protein-fusion protein, gel filtration); Channa striata [Arockiaraj 2013]

pH optimum:
- 7 (reaction with acetyl-VEHD-7-amido-4-methylcoumarin); Homo sapiens [Garcia-Calvo 1999]
- 7.4 (assay at); Homo sapiens [Wachmann 2010]
- 7.5 (assay at); Homo sapiens [Lopez 2011]

Temperature optimum:
- 22 °C (assay at room temperature); Homo sapiens [Lopez 2011]
- 37 °C (assay at); Homo sapiens, Channa striata [Wachmann 2010, Meng 2010, Arockiaraj 2013]

pI:
- 5.2 (sequence calculation, mature enzyme); Channa striata [Arockiaraj 2013]

Stability:
- caspase-10B is a highly unstable caspase-10 isoform, while isozymes caspase-10A, -D and and -G are remarkably stable; Homo sapiens [Muehlethaler-Mottet 2011]

Cloning:
- cloning of caspase-10/c and caspase-10/d isoforms; Homo sapiens [Ng P.W.; Porter A.G.; Janicke R.U. 1999]
- expression in Escherichia coli; Homo sapiens, Xenopus laevis [Fernandes-Alnemri 1996, Kominami 2006]
- expression in NIH-3T3 cells; Homo sapiens [Chen 2009]
- expression of both the long and short isoforms of the wild-type or the caspase-10 mutants are transfected into Hela or MCF-7 cells together with a bet-gal reporter construct; Homo sapiens [Wang J.; Zheng L.; Lobito A.; Chan F.K.; Dale J.; Sneller M.; Yao X.; Puck J.M.; Straus S.E.; Lenardo M.J. 1999]
- gene CASP10, recombinant expression of human caspase-10 in Saccharomyces cerevisiae strain strain BY4741 and derivatives, phenotypes, overview. Identification of 46 suppressors whose coexpression abolishes caspase-10 function and leads to cell curvaival and growth; Homo sapiens [Lisa-Santamaria 2012]
- gene CsCasp10, cDNA library construction, DNA and amino acid sequence determination and analysis, phylogenetic analysis and tree, quantitative real time PCR expression analysis, recombinant expression of enzyme fused to maltose-binding protein in Escherichia coli strain BL21(DE3); Channa striata [Arockiaraj 2013]
- proMch4 lacking the two N-terminal FADD-like domains is subcloned in the bacterial expression vector pET21b; Homo sapiens [Srinivasula 1996]
- splice variant caspase-10g (comprising five exons including exons 2-5 and a specific exon between exons 5 and 6 of the caspase-10 gene), expression in HeLa and JURKAT cells; Homo sapiens [Wang 2007]
- the caspase-10 gene is linked to the caspase-8 gene, EC 3.4.22.61, at the human chromosome locus 2q33-34; Homo sapiens [Meng 2010]
- the caspase-10 gene is linked to the caspase-8 gene, EC 3.4.22.61, at the human chromosome locus 2q33-34. Expression of His-tagged truncated mutant, with and without the D279A mutation, in Escherichia coli strain BL21 (DE3); Homo sapiens [Wachmann 2010]
- the over-expression analysis of JF-caspase-10 in Japanese flounder cell line HINAE induces apoptosis 24 h post-transfection; Paralichthys olivaceus [Kurobe 2007]

Purification:
- recombinant His-tagged truncated mutant, with and without the D279A mutation, from Escherichia coli strain BL21 (DE3) by nickel affinity chromatography; Homo sapiens [Wachmann 2010]
- recombinant maltose-binding protein-fused enzyme from Escherichia coli strain BL21(DE3) by amylose affinity chromatography; Channa striata [Arockiaraj 2013]

Application:
- medicine (in HL-60 cells that are treated with chemotherapy drugs combined with a caspase-10 inhibitor, the rate of survival decreases significantly compared with HL?60 cells treated with chemotherapy drugs alone. The rate of survival of Jurkat cells treated with chemotherapy drugs combined with the caspase-10 inhibitor increases significantly compared with Jurkat cells treated with chemotherapy drugs alone. Caspase-10 may be associated with autophagy in acute myeloid leukemia cells, but not in acute lymphatic leukemia cells); Homo sapiens [Guo 2016]
- medicine (silencer of death domain and caspase-10 are frequently over-expressed in ALL. Interfering with these proteins may provide another strategy for the treatment of this and potentially other cancers); Homo sapiens [Cisterne 2014]
- medicine (the apoptosis-inducing complex FADDosome is driven by ATR-dependent caspase-10 upregulation. During FADDosome-induced apoptosis, FLICE-inhibitory protein cFLIPL is ubiquitinated by TRAF2, leading to its degradation and subsequent adaptor protein FADD-dependent caspase-8 activation. Cancer cells lacking caspase-10, TRAF2 or ATR switch from this cell-autonomous suicide to a more effective, autocrine/paracrine mode of apoptosis initiated by a different complex, the FLIPosome. It leads to processing of cFLIPL to cFLIPp43, TNF-alpha production and consequently, contrary to the FADDosome, p53-independent apoptosis); Homo sapiens [Mohr 2018]
- medicine (two patients that are combined heterozygous for single nucleotide substitutions in the Fas and caspase-10 genes. The first patient carries a splice site defect suppressing allele expression in the Fas gene and the P501L substitution in caspase-10. The second has a mutation causing a premature stop codon (Q47X) in the Fas gene and the Y446C substitution in caspase-10. Fas expression is reduced and caspase-10 activity is decreased in both patients. In both patients, the mutations are inherited from distinct healthy parents. Co-transmission of these mutation is responsible for autoimmune lymphoproliferative syndrome); Homo sapiens [Cerutti 2007]
- pharmacology (tumour necrosis factor-related apoptosis-inducing ligand and SMs effectively kill head and neck squamous cancer cell lines and therefore represent potential targeted therapeutics for head and neck cancer. Distinct molecular mechanisms determine the sensitivity to each agent, with levels of TNF-alpha, caspase-8, Bid and caspase-10 providing important predictive biomarkers of response to these agents); Homo sapiens [Raulf 2014]

Names used:
- CASP10; Homo sapiens, Channa striata [Lisa-Santamaria 2009, Hyer 2008, Pawar 2009, Li 2008, Arockiaraj 2013]
- caspase 10; Channa striata [Arockiaraj 2013]
- caspase-10; Homo sapiens, no activity in Mus musculus [Wang 2007, Lisa-Santamaria 2009, Hyer 2008, Pawar 2009, Li 2008, Su 2009, Xu 2008]
- caspase-10/b; Homo sapiens [Goepel 2004]
- caspase-10beta; Xenopus laevis [Kominami 2006]
- FLICE2; Homo sapiens [Wang 2007]
- Mch4; Homo sapiens [Wang 2007]

References:
[Garcia-Calvo 1999] Garcia-Calvo, M.; Peterson, E.P.; Rasper, D.M.; Vaillancourt, J.P.; Zamboni, R.; Nicholson, D.W.; Thornberry, N.A. Purification and catalytic properties of human caspase family members (1999), Cell Death Differ., 6, 362-369.
[Fernandes-Alnemri 1996] Fernandes-Alnemri, T.; Armstrong, R.C.; Krebs, J.F.; Srinivasula, S.M.; Wang, L.; Bullrich, F.; Fritz, L.C.; Trapani, J.A.; Tomaselli, K.J.; Litwack, G.; Alnemri, E.S. In vitro activation of CPP32 and Mch3 by Mch4, a novel human apoptotic cysteine protease containing two FADD-like domains (1996), Proc. Natl. Acad. Sci. USA, 93, 7464-7469.
[Srinivasula 1996] Srinivasula, S.M.; Ahmad, M.; Fernandes-Almeri, T.; Liwack, G.; Alnemri, E.S. Molecular ordering of the Fas-apoptotic pathway: the fas/APO-1 protease Mch5 is a CrmA-inhibitable protease that activates multiple Ced-3/ICE-like cysteien proteases (1996), Proc. Natl. Acad. Sci. USA, 93, 14486-14491.
[Ng P.W.; Porter A.G.; Janicke R.U. 1999] Ng P.W.; Porter A.G.; Janicke R.U. Molecular cloning and characterization of two novel pro-apoptotic isoforms of caspase-10 (1999), J. Biol. Chem., 274, 10301-10308.
[Wang J.; Zheng L.; Lobito A.; Chan F.K.; Dale J.; Sneller M.; Yao X.; Puck J.M.; Straus S.E.; Lenardo M.J. 1999] Wang J.; Zheng L.; Lobito A.; Chan F.K.; Dale J.; Sneller M.; Yao X.; Puck J.M.; Straus S.E.; Lenardo M.J. Inherited human caspase 10 mutations underlie defective lymphocyte and dendritic cell apoptosis in autoimmune lymphoproliferative syndrome type II (1999), Cell, 98, 47-58.
[Lecomte 2004] Lecomte, M.; Denis, U.; Ruggiero, D.; Lagarde, M.; Wiernsperger, N. Involvement of caspase-10 in advanced glycation end-product-induced apoptosis of bovine retinal pericytes in culture (2004), Biochim. Biophys. Acta, 1689, 202-211.
[Kominami 2006] Kominami, K.; Takagi, C.; Kurata, T.; Kitayama, A.; Nozaki, M.; Sawasaki, T.; Kuida, K.; Endo, Y.; Manabe, N.; Ueno, N.; Sakamaki, K. The initiator caspase, caspase-10beta, and the BH-3-only molecule, Bid, demonstrate evolutionary conservation in Xenopus of their pro-apoptotic activities in the extrinsic and intrinsic pathways (2006), Genes Cells, 11, 701-717.
[Zhu 2006] Zhu, S.; Hsu, A.P.; Vacek, M.M.; Zheng, L.; Schaeffer, A.A.; Dale, J.K.; Davis, J.; Fischer, R.E.; Straus, S.E.; Boruchov, D.; Saulsbury, F.T.; Lenardo, M.J.; Puck, J.M. Genetic alterations in caspase-10 may be causative or protective in autoimmune lymphoproliferative syndrome (2006), Hum. Genet., 119, 284-294.
[Milhas 2005] Milhas, D.; Cuvillier, O.; Therville, N.; Clave, P.; Thomsen, M.; Levade, T.; Benoist, H.; Segui, B. Caspase-10 triggers Bid cleavage and caspase cascade activation in FasL-induced apoptosis (2005), J. Biol. Chem., 280, 19836-19842.
[Goepel 2004] Goepel, F.; Weinmann, P.; Schymeinsky, J.; Walzog, B. Identification of caspase-10 in human neutrophils and its role in spontaneous apoptosis (2004), J. Leukocyte Biol., 75, 836-843.
[Filomenko 2006] Filomenko, R.; Prevotat, L.; Rebe, C.; Cortier, M.; Jeannin, J.F.; Solary, E.; Bettaieb, A. Caspase-10 involvement in cytotoxic drug-induced apoptosis of tumor cells (2006), Oncogene, 25, 7635-7645.
[Wang 2007] Wang, H.; Wang, P.; Sun, X.; Luo, Y.; Wang, X.; Ma, D.; Wu, J. Cloning and characterization of a novel caspase-10 isoform that activates NF-kB activity (2007), Biochim. Biophys. Acta, 1770, 1528-1537.
[Cerutti 2007] Cerutti, E.; Campagnoli, M.F.; Ferretti, M.; Garelli, E.; Crescenzio, N.; Rosolen, A.; Chiocchetti, A.; Lenardo, M.J.; Ramenghi, U.; Dianzani, U. Co-inherited mutations of Fas and caspase-10 in development of the autoimmune lymphoproliferative syndrome (2007), BMC Immunol., 8, 28.
[Kurobe 2007] Kurobe, T.; Hirono, I.; Kondo, H.; Yamashita, M.; Aoki, T. Molecular cloning, expression, and functional analysis of caspase-10 from Japanese flounder Paralichthys olivaceus (2007), Fish Shellfish Immunol., 23, 1266-1274.
[Nohara 2007] Nohara, K.; Yokoyama, Y.; Kano, K. The important role of caspase-10 in sodium butyrate-induced apoptosis (2007), Kobe J. Med. Sci., 53, 265-273.
[Lisa-Santamaria 2009] Lisa-Santamaria, P.; Neiman, A.M.; Cuesta-Marban, A.; Mollinedo, F.; Revuelta, J.L.; Jimenez, A. Human initiator caspases trigger apoptotic and autophagic phenotypes in Saccharomyces cerevisiae (2009), Biochim. Biophys. Acta, 1793, 561-571.
[Hyer 2008] Hyer, M.L.; Shi, R.; Krajewska, M.; Meyer, C.; Lebedeva, I.V.; Fisher, P.B.; Reed, J.C. Apoptotic activity and mechanism of 2-cyano-3,12-dioxoolean-1,9-dien-28-oic-acid and related synthetic triterpenoids in prostate cancer (2008), Cancer Res., 68, 2927-2933.
[Pawar 2009] Pawar, P.; Ma, L.; Byon, C.H.; Liu, H.; Ahn, E.Y.; Jhala, N.; Arnoletti, J.P.; McDonald, J.M.; Chen, Y. Molecular mechanisms of tamoxifen therapy for cholangiocarcinoma: role of calmodulin (2009), Clin. Cancer Res., 15, 1288-1296.
[Li 2008] Li, C.; Zhao, H.; Hu, Z.; Liu, Z.; Wang, L.E.; Gershenwald, J.E.; Prieto, V.G.; Lee, J.E.; Duvic, M.; Grimm, E.A.; Wei, Q. Genetic variants and haplotypes of the caspase-8 and caspase-10 genes contribute to susceptibility to cutaneous melanoma (2008), Hum. Mutat., 29, 1443-1451.
[Su 2009] Su, H.C. The technological transformation of patient-driven human immunology research (2009), Immunol. Res., 43, 167-171.
[Xu 2008] Xu, B.; Zhou, Z.G.; Li, Y.; Wang, L.; Yang, L.; Zhou, B.; Liu, H.Y.; Song, J.M.; Zeng, Y.J.; Wang, R.; Shen, X.G.; Sun, X.F. Clinicopathological significance of caspase-8 and caspase-10 expression in rectal cancer (2008), Oncology, 74, 229-236.
[Conrad 2010] Conrad, D.M.; Furlong, S.J.; Doucette, C.D.; West, K.A.; Hoskin, D.W. The Ca2+ channel blocker flunarizine induces caspase-10-dependent apoptosis in Jurkat T-leukemia cells (2010), Apoptosis, 15, 597-607.
[Chen 2009] Chen, H.; Xia, Y.; Fang, D.; Hawke, D.; Lu, Z. Caspase-10-mediated heat shock protein 90beta cleavage promotes UVB irradiation-induced cell apoptosis (2009), Mol. Cell. Biol., 29, 3657-3664.
[Kim 2009] Kim, M.S.; Oh, J.E.; Min, C.K.; Lee, S.; Chung, N.G.; Yoo, N.J.; Lee, S.H. Mutational analysis of CASP10 gene in acute leukaemias and multiple myelomas (2009), Pathology, 41, 484-487.
[Oh 2010] Oh, J.E.; Kim, M.S.; Ahn, C.H.; Kim, S.S.; Han, J.Y.; Lee, S.H.; Yoo, N.J. Mutational analysis of CASP10 gene in colon, breast, lung and hepatocellular carcinomas (2010), Pathology, 42, 73-76.
[Wachmann 2010] Wachmann, K.; Pop, C.; van Raam, B.J.; Drag, M.; Mace, P.D.; Snipas, S.J.; Zmasek, C.; Schwarzenbacher, R.; Salvesen, G.S.; Riedl, S.J. Activation and specificity of human caspase-10 (2010), Biochemistry, 49, 8307-8315.
[van Raam 2012] van Raam, B.J.; Salvesen, G.S. Proliferative versus apoptotic functions of caspase-8 hetero or homo: the caspase-8 dimer controls cell fate (2012), Biochim. Biophys. Acta, 1824, 113-122.
[Muehlethaler-Mottet 2011] Muehlethaler-Mottet, A.; Flahaut, M.; Bourloud, K.B.; Nardou, K.; Coulon, A.; Liberman, J.; Thome, M.; Gross, N. Individual caspase-10 isoforms play distinct and opposing roles in the initiation of death receptor-mediated tumour cell apoptosis (2011), Cell Death Dis., 2, e125.
[Lopez 2011] Lopez, D.; Jimenez, M.; Garcia-Calvo, M.; Del Val, M. Concerted antigen processing of a short viral antigen by human caspase-5 and -10 (2011), J. Biol. Chem., 286, 16910-16913.
[Meng 2010] Meng, L.; Sefah, K.; ODonoghue, M.B.; Zhu, G.; Shangguan, D.; Noorali, A.; Chen, Y.; Zhou, L.; Tan, W. Silencing of PTK7 in colon cancer cells: caspase-10-dependent apoptosis via mitochondrial pathway (2010), PLoS ONE, 5, e14018.
[Raulf 2014] Raulf, N.; El-Attar, R.; Kulms, D.; Lecis, D.; Delia, D.; Walczak, H.; Papenfuss, K.; Odell, E.; Tavassoli, M. Differential response of head and neck cancer cell lines to TRAIL or Smac mimetics is associated with the cellular levels and activity of caspase-8 and caspase-10 (2014), Br. J. Cancer, 111, 1955-1964.
[Arockiaraj 2013] Arockiaraj, J.; Gnanam, A.J.; Muthukrishnan, D.; Pasupuleti, M.; Milton, J.; Singh, A. An upstream initiator caspase 10 of snakehead murrel Channa striatus, containing DED, p20 and p10 subunits: molecular cloning, gene expression and proteolytic activity (2013), Fish Shellfish Immunol., 34, 505-513.
[Lisa-Santamaria 2012] Lisa-Santamaria, P.; Jimenez, A.; Revuelta, J.L. The protein factor-arrest 11 (Far11) is essential for the toxicity of human caspase-10 in yeast and participates in the regulation of autophagy and the DNA damage signaling (2012), J. Biol. Chem., 287, 29636-29647.
[Krug 2012] Krug, H.F. Caspase-10 is the key initiator caspase involved in tributyltin-mediated apoptosis in human immune cells (2012), J. Toxicol., 2012, 395482.
[Cisterne 2014] Cisterne, A.; Baraz, R.; Khan, N.I.; Welschinger, R.; Basnett, J.; Fung, C.; Rizos, H.; Bradstock, K.F.; Bendall, L.J. Silencer of death domains controls cell death through tumour necrosis factor-receptor 1 and caspase-10 in acute lymphoblastic leukemia (2014), PLoS ONE, 9, e103383.
[Mohr 2018] Mohr, A.; Deedigan, L.; Jencz, S.; Mehrabadi, Y.; Houlden, L.; Albarenque, S.M.; Zwacka, R.M. Caspase-10 a molecular switch from cell-autonomous apoptosis to communal cell death in response to chemotherapeutic drug treatment (2018), Cell Death Differ., 25, 340-352 .
[Elvitigala 2015] Elvitigala, D.A.; Whang, I.; Jung, H.B.; Lim, B.S.; Nam, B.H.; Lee, J. Molecular delineation of a caspase 10 homolog from black rockfish (Sebastes schlegelii) and its transcriptional regulation in response to pathogenic stress (2015), Gene, 570, 288-294 .
[Guo 2016] Guo, W.; Dong, A.; Pan, X.; Lin, X.; Lin, Y.; He, M.; Zhu, B.; Jin, L.; Yao, R. Role of caspase-10 in the death of acute leukemia cells (2016), Oncol. Lett., 12, 1623-1629 .